Data on one enzyme class from the literature (BRENDA) (part 1 of 2)
Reaction: (R)-pantetheine + H2O = (R)-pantothenate + 2-aminoethanethiol

Natural substrates and products:
- membrane-bound pantetheinase is the main source of cysteamine in tissues under physiological conditions. The enzyme might by involved in the regulation of some immune functions maybe in the context of the response to oxidative stress; Mus musculus [Pitari 2000]
- the transcription factors steroidogenic factor-1 and SOX9 regulate expression of Vanin-1 during mouse testis development. The sex- and cell-type-specific expression of vanin-1 in the developing mpouse gonad in vivo is required to provide an appropriate environment for male germ cell development; Mus musculus [Wilson 2005]
- the vanin-1 gene is involved in testis development in mouse; Mus musculus [Bowles 2000]
- vanin-1 controls granuloma formation and macrophage polarization in Coxiella burnetii infection; Mus musculus [Meghari 2007]
- vanin-1 is a key molecule to regulate the GSH-dependent response to oxidative injury in tissue at the epithelial level; Mus musculus [Berruyer 2004]
- vanin-1 is cytoprotective for islet beta cells and regulates the development of type 1 diabetes; Mus musculus [Roisin-Bouffay 2008]
- vanin-1 plays a role in thymic reconstitution following damage by irradiation; Mus musculus [Martin 2001]
- vanin-1 regulates chondrogenesis via glutathione metabolism and is critical for accelerated chondrogenesis of ank/anf mesenchymal precursors and phosphate donor-driven chondrogenic transdifferentiation and calcification of aortic smooth muscle cells; Mus musculus [Johnson 2008]
- vanin-1 regulates late adhesion steps of thymus homing under physiological, noninflammatory conditions; Mus musculus [Aurrand-Lions 1996]
- vanin-1, by antagonizing PPARgamma, licenses the production of inflammatory mediators by intestinal epithelial cells; Mus musculus [Berruyer 2006]
- vanin-1-/- mice are less susceptible to intestinal inflammation, either acute or chronic. Pantetheinase activity of vanin-1 is a major regulator of intestinal inflammation, acting through cysteamine release; Mus musculus [Martin 2004]
- (R)-pantetheine + H2O -> (R)-pantothenate + 2-aminoethanethiol; Rattus norvegicus, Homo sapiens, Mus musculus, Mus musculus C57BL/6, Sus scrofa, Mus musculus BALB/c [Jansen 2013, Boersma 2014, Ferreira 2015, Bartucci 2019a, Bartucci 2019b, Kavian 2016]
- 6-O-[N-acetyl-alpha-D-glucosaminyl]-1-[1,2-bis(hexadecanoyl)-sn-glycero]phospho-1D-myo-inositol + H2O -> 6-O-alpha-D-glucosaminyl-1-[1,2-bis(hexadecanoyl)-sn-glycero]phospho-1D-myo-inositol + acetate; Homo sapiens [Kaskow 2012]
- 6-O-[N-acetyl-alpha-D-glucosaminyl]-1-octadecylphospho-1D-myo-inositol + H2O -> 6-O-alpha-D-glucosaminyl-1-octadecylphospho-1D-myo-inositol + acetate; Homo sapiens [Kaskow 2012]
- pantetheine + H2O -> pantothenate + cysteamine; Mus musculus, Homo sapiens [Kaskow 2012, Zhang 2011]
- pantetheine + H2O -> pantothenic acid + cysteamine; Homo sapiens [Nitto 2008, Jansen 2009]

Substrates and products:
- (R)-pantetheine + H2O -> (R)-pantothenate + cysteamine; Sus scrofa, Equus caballus [Wittwer 1983, Calvino 2002, Wittwer 1986, Dupre 1979]
- (R)-pantetheine 4-phosphate + H2O -> ? (10% of the activity with (R)-pantetheine); Equus caballus [Dupre 1979]
- (S)-ethyl pantetheine + H2O -> ? (80% of the activity with (R)-pantetheine); Sus scrofa [Wittwer 1983]
- 2-(6-[[N-(2,4-dihydroxy-3,3-dimethylbutanoyl)-beta-alanyl]amino]-1,3-benzothiazol-2-yl)-4,5-dihydro-1,3-thiazole-5-carboxylic acid + H2O => 2-(6-amino-1,3-benzothiazol-2-yl)-4,5-dihydro-1,3-thiazole-5-carboxylic acid + N-(2,4-dihydroxy-3,3-dimethylbutanoyl)-beta-alanine (design, synthesis, and biological examination of a highly sensitive bioluminogenic probe for pantetheinase with a limit of detection of 1.14 ng/ml. Validation of the probe for application to detect the endogenous pantetheinase activity, overview); Mus musculus [Lin 2018]
- N,N'-bis(pantothenyl)-1,6-diaminohexane + H2O -> ? (96% of the activity with (R)-pantetheine); Sus scrofa [Wittwer 1983]
- N-(4-methyl-2-oxo-2H-chromen-7-yl)-D-pantothenamide + H2O -> (R)-pantothenate + 7-amino-4-methylcoumarin; Homo sapiens [Boersma 2014]
- pantetheine + H2O -> pantothenic acid + cysteamine (development of a highly sensitive fluorescent assay using a novel fluorescently labeled pantotheine derivative for high throughput screening for drug development and for quantification in various cell types and tissues); Homo sapiens [Ruan 2010]
- pantothenate-7-amido-4-methylcoumarin + H2O -> pantothenic acid + 7-amino-4-methylcoumarin (product: based on LC-MS analysis); Mus musculus [Ruan 2010]
- pantothenate-7-amido-4-methylcoumarin + H2O -> pantothenic acid + 7-amino-4-methylcoumarin (product: based on LC-MS analysis, demonstrating that pantothenate-7-amido-4-methylcoumarin is hydrolyzed by vanin-1 at the amide-bond); Homo sapiens [Ruan 2010]
- pantothenyl-beta-aminoethanol + H2O -> ?; Sus scrofa [Wittwer 1986]
- pantothenyl-beta-aminoethanol + H2O -> ? (75% of the activity with (R)-pantetheine); Sus scrofa [Wittwer 1983]
- S-ethylpantetheine + H2O -> ?; Sus scrofa [Wittwer 1986]
- S-pantetheine 3-pyruvate + H2O -> S-cysteamine 3-pyruvate + pantothenate (product: S-cysteamine 3-pyruvate spontaneously forms a cyclic product); Sus scrofa [Wittwer 1986]
- S-pantetheine-3-pyruvate + H2O -> S-cysteamine 3-pyruvate + pantothenate; Sus scrofa [Ricci 1986]
- S-pantetheine-3-pyruvate + H2O -> S-cysteamine-3-pyruvate + pantothenate (product: S-cysteamine-3-pyruvate cyclizes in a non-rate-limiting step to give 2H-1,4-thiazin-5,6-dihydro-3-carboxylic acid, a compound exhibiting a strong absorption at 296 nm); Equus caballus [Dupre 1984]

Metals and ions:
- dithiothreitol (important for vanin-1 activity, vanin-1 activity is reduced in the absence of dithiothreitol and in the presence of a high level of 50 mM dithiothreitol. Optimal concentration: 0.4 mM); Homo sapiens [Ruan 2010]

Activators (+):
- 19fold upregultion of gene expression of vanin-1 psoriasis, vanin-1 expression in atopic dermatits little increased; Homo sapiens [Jansen 2009]
- 2.3fold overexpression of vanin-3 in psioriais; Homo sapiens [Jansen 2009]
- induced expression of vanin-2 in psoriasis and atopic dermatitis; Homo sapiens [Jansen 2009]
- mixture of TNF-alpha, IL-1alpha and IL-6 results in increased expression of vanin-1 in reconstructed human epidermis; Homo sapiens [Jansen 2009]
- mixture of TNF-alpha, IL-1alpha and IL-6 results in increased expression of vanin-3 in reconstructed human epidermis; Homo sapiens [Jansen 2009]
- 2-mercaptoethanol (activates); Equus caballus [Dupre 1979]
- cytokine IL-17 (increased expression of vanin-1); Homo sapiens [Jansen 2009]
- cytokine IL-17 (increased expression vanin-3); Homo sapiens [Jansen 2009]
- cytokine Th1 (increased expression of vanin-1); Homo sapiens [Jansen 2009]
- cytokine Th1 (increased expression vanin-3); Homo sapiens [Jansen 2009]
- dithioerythritol (1-13 mM, activates); Sus scrofa [Wittwer 1986]
- dithiothreitol (activates); Equus caballus [Dupre 1979]

Inhibitors (-):
- no inhibition by 5 mM GSSG in absence or presence of substrate S-pantetheine-3-pyruvate; Sus scrofa [Ricci 1986]
- (R)-2,4-dihydroxy-3,3-dimethyl-N-(3-oxo-4-phenylbutyl)butanamide (i.e. RR6); Homo sapiens [Boersma 2014]
- (R)-2,4-dihydroxy-3,3-dimethyl-N-(3-oxo-4-phenylbutyl)butanamide (i.e. RR6, design, synthesis, and characterization of a novel pantetheine analogue, RR6, that acts as a selective, reversible, and competitive vanin inhibitor at nanomolar concentration. Oral administration of RR6 in rats completely inhibits plasma vanin activity and caused alterations of plasma lipid concentrations upon fasting); Rattus norvegicus [Jansen 2013]
- 2,3-bis[(2-hydroxyethyl)thio]-1,4-naphthoquinone (i.e. NSC 95397, from library of pharmacologically active compounds, LOPAC); Homo sapiens [Ruan 2010]
- 2-mercaptoethanol (reduced vanin-1 activity); Homo sapiens [Ruan 2010]
- 2-Nitro-5-thiocyanobenzoate (0.1 mM, 15 min, 10% residual activity in absence of substrate S-pantetheine-3-pyruvate, 51% residual activity in presence of the substrate S-pantetheine-3-pyruvate); Sus scrofa [Ricci 1986]
- 4,4'-dithiodipyridine (0.01 mM, 15 min, no residual activity in absence of substrate S-pantetheine-3-pyruvate, 13% residual activity in presence of the substrate S-pantetheine-3-pyruvate); Sus scrofa [Ricci 1986]
- 4,4'-dithiodipyridine (competitive); Sus scrofa [Pitari 1994]
- 5,5'-dithiobis(2-nitrobenzoate) (0.1 mM, 15 min, 78% residual activity in absence of substrate S-pantetheine-3-pyruvate, 33% residual activity in presence of the substrate S-pantetheine-3-pyruvate); Sus scrofa [Ricci 1986]
- 5-(N,N-Hexamethylene)amiloride (from library of pharmacologically active compounds, LOPAC); Homo sapiens [Ruan 2010]
- 8-cyclopentyl-1,3-dipropylxanthine (from library of pharmacologically active compounds, LOPAC); Homo sapiens [Ruan 2010]
- beta-lapachone (from library of pharmacologically active compounds, LOPAC); Homo sapiens [Ruan 2010]
- Bromopyruvate (0.1 mM, 15 min, 2% residual activity in absence of substrate S-pantetheine-3-pyruvate, 76% residual activity in presence of the substrate S-pantetheine-3-pyruvate); Sus scrofa [Ricci 1986]
- cystamine (0.1 mM, 15 min, 41% residual activity in absence of substrate S-pantetheine-3-pyruvate, 60% residual activity in presence of the substrate S-pantetheine-3-pyruvate); Sus scrofa [Ricci 1986]
- cysteamine (5 mM, 55% inhibition); Equus caballus [Dupre 1979]
- cystine (5 mM, 15 min, 100% residual activity in absence of substrate S-pantetheine-3-pyruvate, 32% residual activity in presence of the substrate S-pantetheine-3-pyruvate); Sus scrofa [Ricci 1986]
- dithiothreitol (vanin-1 activity is reduced in the absence of dithiothreitol and in the presence of a high level of 50 mM dithiothreitol); Homo sapiens [Ruan 2010]
- GSSG; Sus scrofa [Calvino 2002]
- H2O2 (0.1 mM, 15 min, 17% residual activity in absence of substrate S-pantetheine-3-pyruvate, 47% residual activity in presence of the substrate S-pantetheine-3-pyruvate); Sus scrofa [Ricci 1986]
- Hg2+; Sus scrofa [Wittwer 1986]
- iodoacetamide (0.1 mM, 15 min, 0.5% residual activity in absence of substrate S-pantetheine-3-pyruvate, 72% residual activity in presence of the substrate S-pantetheine-3-pyruvate); Sus scrofa [Ricci 1986]
- iodoacetamide (at high concentrations); Equus caballus [Dupre 1979]
- iodoacetate (1 mM, 15 min, 16% residual activity in absence of substrate S-pantetheine-3-pyruvate, 90% residual activity in presence of the substrate S-pantetheine-3-pyruvate); Sus scrofa [Ricci 1986]
- iodoacetate (at high concentrations); Equus caballus [Dupre 1979]
- mercaptoethanol; Sus scrofa [Pitari 1994]
- N2-(cis-2-aminocyclohexyl)-N6-(3-chlorophenyl)-9-ethyl-9H-purine-2,6-diamine hydrochloride (i.e. CGP-74514A hydrochloride, from library of pharmacologically active compounds, LOPAC); Homo sapiens [Ruan 2010]
- NaAsO2 (1 mM, 15 min, 90% residual activity in absence or presence of substrate S-pantetheine-3-pyruvate); Sus scrofa [Ricci 1986]
- NaN3 (15 mM, 90% inhibition); Equus caballus [Dupre 1979]
- NEM (1 mM, 15 min, no residual activity in absence of substrate S-pantetheine-3-pyruvate, 54% residual activity in presence of the substrate S-pantetheine-3-pyruvate); Sus scrofa [Ricci 1986]
- o-Iodosobenzoate (0.05 mM, 15 min, 15% residual activity in absence of substrate S-pantetheine-3-pyruvate, 53% residual activity in presence of the substrate S-pantetheine-3-pyruvate); Sus scrofa [Ricci 1986]
- p-aminophenylarsine oxide (1 mM, 15 min, 45% residual activity in absence of substrate S-pantetheine-3-pyruvate, 55% residual activity in presence of the substrate S-pantetheine-3-pyruvate); Sus scrofa [Ricci 1986]
- pantethine; Sus scrofa [Calvino 2002]
- pantethine (0.01 mM, 15 min, no residual activity in absence of substrate S-pantetheine-3-pyruvate, 52% residual activity in presence of the substrate S-pantetheine-3-pyruvate); Sus scrofa [Ricci 1986]
- pantethine (fully competitive at pH 5.0, uncompetitive at pH 8.0); Sus scrofa [Pitari 1994]
- pantothenate (50 mM, 60% inhibition); Equus caballus [Dupre 1979]
- PCMB (0.0001 mM, 15 min, 1% residual activity in absence of substrate S-pantetheine-3-pyruvate, 68% residual activity in presence of the substrate S-pantetheine-3-pyruvate); Sus scrofa [Ricci 1986]
- Phenylarsine oxide (1 mM, 15 min, 48% residual activity in absence of substrate S-pantetheine-3-pyruvate, 52% residual activity in presence of the substrate S-pantetheine-3-pyruvate); Sus scrofa [Ricci 1986]
- roscovitine (from library of pharmacologically active compounds, LOPAC); Homo sapiens [Ruan 2010]
- RR6 (shows high specificity towards vanin 1 and competitively and reversibly inhibits pantetheinase activity at nanomolar concentration); Mus musculus, Rattus norvegicus [Bartucci 2019b]

Ki:
- 0.0024 mM for pantethine (pH 5.5); Sus scrofa [Pitari 1994]
- 0.0035 mM for pantethine (pH 8.0); Sus scrofa [Pitari 1994]
- 0.004 mM for mercaptoethanol; Sus scrofa [Pitari 1994]

IC50:
- 0.00404 mM for 5-(N,N-Hexamethylene)amiloride (pH 7.5, 25°C); Homo sapiens [Ruan 2010]
- 0.0057 mM for 2,3-bis[(2-hydroxyethyl)thio]-1,4-naphthoquinone (pH 7.5, 25°C); Homo sapiens [Ruan 2010]
- 0.0079 mM for N2-(cis-2-aminocyclohexyl)-N6-(3-chlorophenyl)-9-ethyl-9H-purine-2,6-diamine hydrochloride (pH 7.5, 25°C); Homo sapiens [Ruan 2010]
- 0.0095 mM for beta-lapachone (pH 7.5, 25°C); Homo sapiens [Ruan 2010]
- 0.0135 mM for 8-cyclopentyl-1,3-dipropylxanthine (pH 7.5, 25°C); Homo sapiens [Ruan 2010]
- 0.0176 mM for roscovitine (pH 7.5, 25°C); Homo sapiens [Ruan 2010]

KM:
- Michaelis-Menten kinetics and Lineweaver-Burk plots; Mus musculus [Lin 2018]
- 0.000028 mM for S-cysteamine-3-pyruvate (pH 7.6, 37°C); Equus caballus [Dupre 1984]
- 0.02 mM for (R)-pantetheine; Sus scrofa [Wittwer 1986]
- 13 mM for pantothenate-7-amido-4-methylcoumarin (apparent Km value, soluble recombinant vanin-1, pH 7.7, 25°C); Homo sapiens [Ruan 2010]
- 28 mM for pantothenate-7-amido-4-methylcoumarin (apparent Km value, HPLC assay, pH 7.7, 25°C); Homo sapiens [Ruan 2010]
- 5 mM for pantetheine; Equus caballus [Dupre 1979]

Specific activity:
- a simple, rapid, very sensitive, and specific continous spectrophotometric assay of pantetheinase activity; Equus caballus [Dupre 1984]
- comparisons of healthy with Malaria red blood cells; Homo sapiens, Mus musculus [Rommelaere 2015]
- 0.4 µmol/min/mg; Equus caballus [Dupre 1979]
- 14 µmol/min/mg; Sus scrofa [Wittwer 1983, Wittwer 1986]

Function:
- mRNA expressions of vanin-1 significantly increases in the kidney, but not in the colon, during colitis; Rattus norvegicus [Hosohata 2014]
- malfunction (PPAR-alpha KO mice show a negligible liver vnn1 expression, even after stimulation with various agonists. Vanin 1 overexpression increases glucose output by specifically increasing the hepatic transcription levels of gluconeogenic genes, while vnn1 knockdown decreases the glucose output of murine hepatocytes); Mus musculus [Bartucci 2019b]
- malfunction (Vnn1 deficiency favors soft tissue sarcoma development in p16/p19-/- mice); Mus musculus [Giessner 2018]
- malfunction (enzyme vanin-1 mutation N131S is associated with high blood pressure or hypertension via vanin-1 misfolding and degradation as the underlying molecular mechanism); Homo sapiens [Wang 2014]
- malfunction (evaluation of the effects of the inactivation of vnn1 on the development of fibrosis, endothelial alterations, and immunological activation in mice with HOCl- and bleomycin-induced systemic sclerosis (SSc). The vanin-1/pantetheinase pathway is activated in wild-type BALB/c mice through hypochlorous acid (HOCl)-induced SSc. Hyperactivity of the vanin-1/pantetheinase pathway may reduce the vasculoprotective effects of pantethine, while genetic inactivation of vanin-1 has a protective effect); Mus musculus [Kavian 2016]
- malfunction (mutant mice with a reduced serum pantetheinase activity are anemic and prone to phenylhydrazine-induced anemia. A cytofluorometric and spectroscopic analysis documents an increased frequency of erythrocytes with an autofluorescent aging phenotype. This is associated with an enhanced oxidative stress and shear stress-induced hemolysis. Red blood cell transfer and bone marrow chimera experiments show that the aging phenotype is not cell intrinsic but conferred by the environment, leading to a shortening of red blood cell half-life. Phenotype analysis, detailed overview); Mus musculus [Rommelaere 2015]
- malfunction (vanin 1 knockout mice display an enhanced resistance to oxidative stress and show down-regulated tissue inflammation in response to oxidative stress. Vanin knockout mice exhibit a loss of cysteamine-mediated inhibition of peroxisome proliferator-activated receptor gamma. Vanin 1 deficient islets are twice as susceptible to cell death as wild type cells); Mus musculus [Kaskow 2012]
- metabolism (Malaria enzyme phenotype analysis, detailed overview); Homo sapiens [Rommelaere 2015]
- metabolism (enzyme Vnn1 is a valid biomarker for aggressive soft tissue sarcomas (STS) prognosis. Analysis of a route to regulate tumor growth rates through the modulation of CoA and cysteamine levels); Mus musculus [Giessner 2018]
- metabolism (formation of pantothenic acid allows for a continuous production of CoA, as pantothenic acid is a structural component of this cofactor. In addition, pantothenic acid appears to have profibrotic effects, being involved in the promotion of proliferation and migration of dermal fibroblasts. Moreover, pantothenic acid contributes to restoring CoA levels in the mitochondria, resulting in enhanced mitochondrial activity. Vanin 1 also plays a role in the regulation of a number of metabolic pathways); Homo sapiens, Rattus norvegicus, Sus scrofa [Bartucci 2019a, Bartucci 2019b]
- metabolism (formation of pantothenic acid allows for a continuous production of CoA, as pantothenic acid is a structural component of this cofactor. In addition, pantothenic acid appears to have profibrotic effects, being involved in the promotion of proliferation and migration of dermal fibroblasts. Moreover, pantothenic acid contributes to restoring CoA levels in the mitochondria, resulting in enhanced mitochondrial activity. Vanin 1 also plays a role in the regulation of a number of metabolic pathways. In fact, the vnn1 gene is one of the positive targets of the peroxisome proliferator-activated receptor alpha (PPAR-alpha) in mouse liver. PPAR-alpha is a key regulator of the liver's response to fasting); Mus musculus [Bartucci 2019b]
- metabolism (inactivation of vnn1 on the development of fibrosis, endothelial alterations, and immunological activation in mice with HOCl- and bleomycin-induced systemic sclerosis (SSc)); Mus musculus [Kavian 2016]
- metabolism (key enzyme linking metabolic disease and inflammation); Homo sapiens [Boersma 2014]
- metabolism (the availability of free cysteamine is also regulated by hydrolysis of pantetheine by pantetheinase. This cleavage results in the formation of pantothenic acid, a precursor to coenzyme A which is prominently involved with lipid metabolism and energy production by the beta-oxidation pathway and TCA cycle, respectively. Expression of pantetheinase is controlled by the Vnn1 gene and is upregulated in response to free fatty acids, PPAR activation or oxidative stress. Vanin-1 is believed to be the primary transcript responsible for pantetheinase activity. Successful attachment of GPI following its synthesis in the endoplasmic reticulum (ER) requires two signal sequences within the protein. The first is an N terminal signal peptide (amino acids 1-21 of human pantetheinase) that retains the target protein within the ER lumen. The second necessary sequence is a C-terminal 22 amino acid propeptide downstream of the Gly491 residue, termed the omega site, which is removed and replaced by the GPI anchor. This process is mediated by a GPI-transamidase complex composed mainly of members of the phosphatidylinositol glycan (PIG) family, including PIG-K, the catalytic subunit); Mus musculus [Ferreira 2015]
- physiological function (Vnn1 pantetheinase acts as a tumor suppressor for the development of aggressive soft tissue sarcomas (STS). The two products of pantetheinase activity exert complementary effects on the tumor, explaining the basis for Vnn1's suppression on tumor growth. Pantothenate production restores CoA levels leading to an enhanced mitochondrial activity, whereas cysteamine reduces glycolysis and prevents the transition to the Warburg effect, a feature of the most aggressive tumors. Vnn1 expression antagonizes the glycolytic switch in Ras-driven tumors. Vnn1 expression antagonizes the glycolytic switch in Ras-driven tumors); Mus musculus [Giessner 2018]
- physiological function (overexpression of vanin-1 is most strongly associated with progression to chronic pediatric immune thrombocytopenia. Vanin-1 is a peripheral blood oxidative stress sensor); Homo sapiens [Zhang 2011]
- physiological function (pantetheinase hydrolyzes pantetheine to pantothenic acid (Vitamin B5) in a reaction that cleaves cysteamine from the pantetheine molecule. Pantetheinase activity regulates the availability of pantothenic acid and cysteamine which are involved in several critical pathways of cell homeostasis including lipid catabolism, synthesis of cholesterol, taurine and NADH as well as maintenance of cellular redox balance. Vascular non-inflammatory molecule 1 (Vanin 1 or Vnn1) modulates redox and immune pathways in vivo, both of which appear at least partially due to a loss of cysteamine/cystamine. Vnn1 expression may influence cell signaling indirectly through maintenance of disulfide bonds or directly by interaction with pantetheinase on the cell surface. Involvement of vanin-1 and pantetheinase in liver homeostasis. Pantetheinase activity can directly influence lipid metabolism, the effects are due to decreased availability of pantothenic acid, resulting in suppression of CoA activity. Pantetheinase likely acts as a regulator of CoA-dependent metabolism by controlling the availability of pantothenic acid in liver. Pantetheinase-mediated catalysis is the main source of endogenous cysteamine in mice. Pantetheinase activity might be protective by augmenting the availability of taurine); Mus musculus [Ferreira 2015]
- physiological function (pantetheinase is a glycosylphosphatidylinositol (GPI) anchored enzyme, overexpressed in intestine, liver, and kidney with various biological functions such as its linkage to the inflammation and some metabolic diseases. It can hydrolyze pantetheine to cysteamine, an antioxidant, and pantothenic acid (vitamin B5) that is an essential component of coenzyme A (CoA). Starvation induces pantetheinase upregulation); Mus musculus [Lin 2018]
- physiological function (the vanin-1 (vascular noninflammatory molecule 1, VNN1) gene encodes an epithelial ectoenzyme with pantetheinase activity involved in recycling coenzyme A. Pantetheine significantly reduces the IAV replication and influenza A virus (IAV) matrix 1 (M1) mRNA levels when it is administered prior to and during infection. Cysteamine treatment during IAV infection significantly reduces the viral replication and IAV M1 mRNA levels, whereas pantothenic acid does not. The metabolic pathway catalyzed by VNN1 pantetheinase plays a suppressive role in IAV infection in the respiratory tract, especially in severe conditions under hypercytokinemia); Homo sapiens [Yamashita 2017]
- physiological function (the vanin-1 gene (vnn1) encodes an enzyme with pantetheinase activity that converts vasculoprotective pantethine into profibrotic pantothenic acid and pro-oxidant cystamine. By hydrolyzation of pantethine, vanin-1 delivers cysteamine and pantothenic acid to tissues. Cysteamine is rapidly converted into cystamine that can regulate the function of other target proteins by a disulfide reaction. In particular, cystamine abrogates glutathione (GSH) production by inhibiting gamma-glutamyl synthase, the rate-limiting enzyme of GSH synthesis, thus strongly reducing reactive oxygen species (ROS) scavenging. In contrast, pantothenic acid, the other by-product of vanin-1, exerts profibrotic effects by promoting the proliferation and migration of dermal fibroblasts, as well as collagen synthesis); Mus musculus [Kavian 2016]
- physiological function (tissue pantetheinase, encoded by the VNN1 gene, regulates response to stress. VNN genes contribute to the susceptibility to malaria. Serum pantetheinase contributes to erythrocyte resistance to stress under homeostatic conditions. Serum pantetheinase level regulates erythrocyte life span and modulates the risk of developing complicated malaria); Homo sapiens, Mus musculus [Rommelaere 2015]
- physiological function (vanin 1 breaks down pantetheine in cysteamine and pantothenic acid, a precursor of coenzyme A. Its physiological role is not strictly related to coenzyme A metabolism, lipid metabolism, and energy production. It also plays a role under physiological conditions in relation to oxidative stress and inflammation. Vanin's enzymatic activity is of key importance in certain diseases, either for its protective effect or as a sensitizer, depending on the diseased organ. But vanin-1's primary function is the recycling of pantothenic acid (vitamin B5), an important precursor in the biosynthesis of coenzymeA (CoA). Vanin 1 also plays a role in the regulation of a number of metabolic pathways); Rattus norvegicus, Sus scrofa [Bartucci 2019b]

Enzyme: EC 3.5.1.92: pantetheine hydrolase.
Class: Hydrolases > Acting on carbon-nitrogen bonds, other than peptide bonds > In linear amides
Synonyms: GPI-80, PAGEL, pantetheinase, pantetheinase-associated gene expressed in leukocytes, pantetheinases, pantetheine hydrolase, vanin, vanin 1, vanin gene family, vanin-1, vanin-2, vanin-3, VNN-1, VNN1, VNN2, VNN3
KEGG pathways: Pantothenate and CoA biosynthesis
Protein:
- Equus caballus, Sus scrofa, Mus musculus, Homo sapiens, Rattus norvegicus [Dupre 1984, Ricci 1986, Pitari 1994, Maras 1999, Pitari 2000, Bowles 2000, Aurrand-Lions 1996, Wittwer 1983, Wilson 2005, Martin 2004, Calvino 2002, Wittwer 1986, Dupre 1979, Berruyer 2004, Johnson 2008, Roisin-Bouffay 2008, Meghari 2007, Berruyer 2006, Ruan 2010, Kaskow 2012, Zhang 2011, Hosohata 2011, Bartucci 2019b]
- C57BI/6 mice; Mus musculus [Ruan 2010]
- vanin-1; vanin-3; Mus musculus [Martin 2001]
- VNN1 (O95497); Homo sapiens [Boersma 2014, Wang 2014, Yamashita 2017, Bartucci 2019a]
- VNN1 (O95497) (Malaria diagnosed children living in Luanda (Angola) ranging from 6 months to 13 years of age); Homo sapiens [Rommelaere 2015]
- VNN1 (O95497), VNN2 (O95498), Q9NY84; Homo sapiens [Nitto 2008, Jansen 2009]
- Vnn1 (Q4KLZ0); Rattus norvegicus, Rattus norvegicus Wistar [Jansen 2013, Hosohata 2014, Hosohata 2012]
- VNN1 (Q9BDJ5); Sus scrofa [Bartucci 2019b]
- Vnn1 (Q9Z0K8); Mus musculus, Mus musculus C57BL/6, Mus musculus BALB/c [Lin 2018, Ferreira 2015, Bartucci 2019b, Kavian 2016, Giessner 2018]
- Vnn1 (Q9Z0K8) (mice injected i.p. with 106 Plasmodium berghei ANKA infected red blood cells); Mus musculus, Mus musculus C57BL/6 [Rommelaere 2015]
- VNN2 (A5D9D1); Bos taurus, Bos taurus Holstein [Sayasith 2013]

References:
[Dupre 1984] Dupre, S.; Chiaraluce, R.; Nardini, M.; Cannella, C.; Ricci, G.; Cavallini, D. Continuous spectrophotometric assay of pantetheinase activity (1984), Anal. Biochem., 142, 175-181.
[Ricci 1986] Ricci, G.; Nardini, M.; Chiaraluce, R.; Dupre, S.; Cavallini, D. Interaction of pantetheinase with sulfhydryl reagents and disulfides (1986), Biochim. Biophys. Acta, 870, 82-91.
[Pitari 1994] Pitari, G.; Maurizi, G.; Ascenzi, P.; Ricci, G.; Dupre, S. A kinetic study on pantetheinase inhibition by disulfides (1994), Eur. J. Biochem., 226, 81-86.
[Maras 1999] Maras, B.; Barra, D.; Dupre, S.; Pitari, G. Is pantetheinase the actual identity of mouse and human vanin-1 proteins? (1999), FEBS Lett., 461, 149-152.
[Pitari 2000] Pitari, G.; Malergue, F.; Martin, F.; Philippe, J.M.; Massucci, M.T.; Chabret, C.; Maras, B.; Dupre, S.; Naquet, P.; Galland, F. Pantetheinase activity of membrane-bound vanin-1: lack of free cysteamine in tissues of vanin-1 deficient mice (2000), FEBS Lett., 483, 149-154.
[Bowles 2000] Bowles, J.; Bullejos, M.; Koopman, P. A subtractive gene expression screen suggests a role for vanin-1 in testis development in mice (2000), Genesis, 27, 124-135.
[Aurrand-Lions 1996] Aurrand-Lions, M.; Galland, F.; Bazin, H.; Zakharyev, V.M.; Imhof, B.A.; Naquet, P. Vanin-1, a novel GPI-linked perivascular molecule involved in thymus homing (1996), Immunity, 5, 391-405.
[Martin 2001] Martin, F.; Malergue, F.; Pitari, G.; Philippe, J.M.; Philips, S.; Chabret, C.; Granjeaud, S.; Mattei, M.G.; Mungall, A.J.; Naquet, P.; Galland, F. Vanin genes are clustered (human 6q22-24 and mouse 10A2B1) and encode isoforms of pantetheinase ectoenzymes (2001), Immunogenetics, 53, 296-306.
[Wittwer 1983] Wittwer, C.T.; Burkhard, D.; Ririe, K.; Rasmussen, R.; Brown, J.; Wyse, B.W.; Hansen, R.G. Purification and properties of a pantetheine-hydrolyzing enzyme from pig kidney (1983), J. Biol. Chem., 258, 9733-9738.
[Wilson 2005] Wilson, M.J.; Jeyasuria, P.; Parker, K.L.; Koopman, P. The transcription factors steroidogenic factor-1 and SOX9 regulate expression of Vanin-1 during mouse testis development (2005), J. Biol. Chem., 280, 5917-5923.
[Martin 2004] Martin, F.; Penet, M.F.; Malergue, F.; Lepidi, H.; Dessein, A.; Galland, F.; de Reggi, M.; Naquet, P.; Gharib, B. Vanin-1(-/-) mice show decreased NSAID- and Schistosoma-induced intestinal inflammation associated with higher glutathione stores (2004), J. Clin. Invest., 113, 591-597.
[Calvino 2002] Calvino, J.A.; Barcia, R. Purification and properties of pantetheinase from pig kidney (2002), J. Food Biochem., 26, 103-118.
[Wittwer 1986] Wittwer, C.T.; Wyse, B.W.; Hansen, R.G. Enzymic hydrolysis of pantetheine (1986), Methods Enzymol., 122, 36-43.
[Dupre 1979] Dupre, S.; Cavallini, D. Purification and properties of pantetheinase from horse kidney (1979), Methods Enzymol., 62, 262-267.
[Berruyer 2004] Berruyer, C.; Martin, F.M.; Castellano, R.; Macone, A.; Malergue, F.; Garrido-Urbani, S.; Millet, V.; Imbert, J.; Dupre, S.; Pitari, G.; Naquet, P.; Galland, F. Vanin-1-/- mice exhibit a glutathione-mediated tissue resistance to oxidative stress (2004), Mol. Cell. Biol., 24, 7214-7224.
[Johnson 2008] Johnson, K.A.; Yao, W.; Lane, N.E.; Naquet, P.; Terkeltaub, R.A. Vanin-1 pantetheinase drives increased chondrogenic potential of mesenchymal precursors in ank/ank mice (2008), Am. J. Pathol., 172, 440-453.
[Roisin-Bouffay 2008] Roisin-Bouffay, C.; Castellano, R.; Valero, R.; Chasson, L.; Galland, F.; Naquet, P. Mouse vanin-1 is cytoprotective for islet beta cells and regulates the development of type 1 diabetes (2008), Diabetologia, 51, 1192-1201.
[Meghari 2007] Meghari, S.; Berruyer, C.; Lepidi, H.; Galland, F.; Naquet, P.; Mege, J.L. Vanin-1 controls granuloma formation and macrophage polarization in Coxiella burnetii infection (2007), Eur. J. Immunol., 37, 24-32.
[Berruyer 2006] Berruyer, C.; Pouyet, L.; Millet, V.; Martin, F.M.; LeGoffic, A.; Canonici, A.; Garcia, S.; Bagnis, C.; Naquet, P.; Galland, F. Vanin-1 licenses inflammatory mediator production by gut epithelial cells and controls colitis by antagonizing peroxisome proliferator-activated receptor gamma activity (2006), J. Exp. Med., 203, 2817-2827.
[Nitto 2008] Nitto, T.; Inoue, T.; Node, K. Alternative spliced variants in the pantetheinase family of genes expressed in human neutrophils (2008), Gene, 426, 57-64.
[Jansen 2009] Jansen, P.A.; Kamsteeg, M.; Rodijk-Olthuis, D.; van Vlijmen-Willems, I.M.; de Jongh, G.J.; Bergers, M.; Tjabringa, G.S.; Zeeuwen, P.L.; Schalkwijk, J. Expression of the Vanin Gene Family in Normal and Inflamed Human Skin: Induction by Proinflammatory Cytokines (2009), J. Invest. Dermatol., 129, 2167-2174.
[Ruan 2010] Ruan, B.H.; Cole, D.C.; Wu, P.; Quazi, A.; Page, K.; Wright, J.F.; Huang, N.; Stock, J.R.; Nocka, K.; Aulabaugh, A.; Krykbaev, R.; Fitz, L.J.; Wolfman, N.M.; Fleming, M.L. A fluorescent assay suitable for inhibitor screening and vanin tissue quantification (2010), Anal. Biochem., 399, 284-292.
[Kaskow 2012] Kaskow, B.J.; Michael Proffit, J.; Blangero, J.; Moses, E.K.; Abraham, L.J. Diverse biological activities of the vascular non-inflammatory molecules - the Vanin pantetheinases (2012), Biochem. Biophys. Res. Commun., 417, 653-658.
[Zhang 2011] Zhang, B.; Lo, C.; Shen, L.; Sood, R.; Jones, C.; Cusmano-Ozog, K.; Park-Snyder, S.; Wong, W.; Jeng, M.; Cowan, T.; Engleman, E.G.; Zehnder, J.L. The role of vanin-1 and oxidative stress-related pathways in distinguishing acute and chronic pediatric ITP (2011), Blood, 117, 4569-4579.
[Hosohata 2011] Hosohata, K.; Ando, H.; Fujiwara, Y.; Fujimura, A. Vanin-1: a potential biomarker for nephrotoxicant-induced renal injury (2011), Toxicology, 290, 82-88.
[Jansen 2013] Jansen, P.A.; van Diepen, J.A.; Ritzen, B.; Zeeuwen, P.L.; Cacciatore, I.; Cornacchia, C.; van Vlijmen-Willems, I.M.; de Heuvel, E.; Botman, P.N.; Blaauw, R.H.; Hermkens, P.H.; Rutjes, F.P.; Schalkwijk, J. Discovery of small molecule vanin inhibitors: new tools to study metabolism and disease (2013), ACS Chem. Biol., 8, 530-534.
[Boersma 2014] Boersma, Y.L.; Newman, J.; Adams, T.E.; Cowieson, N.; Krippner, G.; Bozaoglu, K.; Peat, T.S. The structure of vanin 1: a key enzyme linking metabolic disease and inflammation (2014), Acta Crystallogr. Sect. D, 70, 3320-3329.
[Sayasith 2013] Sayasith, K.; Sirois, J.; Lussier, J.G. Expression, regulation, and promoter activation of vanin-2 (VNN2) in bovine follicles prior to ovulation (2013), Biol. Reprod., 89, 98.
[Hosohata 2014] Hosohata, K.; Ando, H.; Fujimura, A. Early detection of renal injury using urinary vanin-1 in rats with experimental colitis (2014), J. Appl. Toxicol., 34, 184-190.
[Hosohata 2012] Hosohata, K.; Ando, H.; Fujimura, A. Urinary vanin-1 as a novel biomarker for early detection of drug-induced acute kidney injury (2012), J. Pharmacol. Exp. Ther., 341, 656-662.
[Wang 2014] Wang, Y.J.; Tayo, B.O.; Bandyopadhyay, A.; Wang, H.; Feng, T.; Franceschini, N.; Tang, H.; Gao, J.; Sung, Y.J.; Sung, Y.J.; Elston, R.C.; Williams, S.M.; Cooper, R.S.; Mu, T.W.; Zhu, X. The association of the vanin-1 N131S variant with blood pressure is mediated by endoplasmic reticulum-associated degradation and loss of function (2014), PLoS Genet., 10, e1004641.
[Rommelaere 2015] Rommelaere, S.; Millet, V.; Rihet, P.; Atwell, S.; Helfer, E.; Chasson, L.; Beaumont, C.; Chimini, G.; Sambo, M.d.o. .R.; Viallat, A.; Penha-Goncalves, C.; Galland, F.; Naquet, P. Serum pantetheinase/vanin levels regulate erythrocyte homeostasis and severity of malaria (2015), Am. J. Pathol., 185, 3039-3052 .
[Lin 2018] Lin, Y.; Gao, Y.; Ma, Z.; Li, Z.; Tang, C.; Qin, X.; Zhang, Z.; Wang, G.; Du, L.; Li, M. Bioluminescent probe for detection of starvation-induced pantetheinase upregulation (2018), Anal. Chem., 90, 9545-9550 .
[Yamashita 2017] Yamashita, N.; Yashiro, M.; Ogawa, H.; Namba, H.; Nosaka, N.; Fujii, Y.; Morishima, T.; Tsukahara, H.; Yamada, M. Metabolic pathway catalyzed by Vanin-1 pantetheinase plays a suppressive role in influenza virus replication in human alveolar epithelial A549 cells (2017), Biochem. Biophys. Res. Commun., 489, 466-471 .
[Ferreira 2015] Ferreira, D.W.; Naquet, P.; Manautou, J.E. Influence of vanin-1 and catalytic products in liver during normal and oxidative stress conditions (2015), Curr. Med. Chem., 22, 2407-2416 .
[Bartucci 2019a] Bartucci, R.; Salvati, A.; Olinga, P.; Boersma, Y.L. Vanin 1 its physiological function and role in diseases (2019), Int. J. Mol. Sci., 20, 3891 .
[Bartucci 2019b] Bartucci, R.; Salvati, A.; Olinga, P.; Boersma, Y.L. Vanin 1 its physiological function and role in diseases (2019), Int. J. Mol. Sci., 20, E3891 .
[Kavian 2016] Kavian, N.; Mehlal, S.; Marut, W.; Servettaz, A.; Giessner, C.; Bourges, C.; Nicco, C.; Chereau, C.; Lemarechal, H.; Dutilh, M.F.; Cerles, O.; Guilpain, P.; Vuiblet, V.; Chouzenoux, S.; Galland, F.; Quere, I.; Weill, B.; Naquet, P.; Batteux, F. Imbalance of the vanin-1 pathway in systemic sclerosis (2016), J. Immunol., 197, 3326-3335 .
[Giessner 2018] Giessner, C.; Millet, V.; Mostert, K.J.; Gensollen, T.; Vu Manh, T.P.; Garibal, M.; Dieme, B.; Attaf-Bouabdallah, N.; Chasson, L.; Brouilly, N.; Laprie, C.; Lesluyes, T.; Blay, J.Y.; Shintu, L.; Martin, J.C.; Strauss, E.; Galland, F.; Naquet, P. Vnn1 pantetheinase limits the Warburg effect and sarcoma growth by rescuing mitochondrial activity (2018), Life Sci. Alliance, 1, e201800073 .